Over Fifty Years of Life, Death, and Cannibalism: A Historical Recollection of Apoptosis and Autophagy
Over Fifty Years of Life, Death, and Cannibalism: A Historical Recollection of Apoptosis and Autophagy. Mahmoud Izadi, et al. Int J Mol Sci. 2021 Nov;22(22):12466. PMC8618802, F7

Crosstalk between apoptosis and autophagy. There is complex crosstalk between these two pathways, and they interact in different ways and situations. P53 is the master regulator of cell death and is activated via various cellular inputs, e.g., in response to DNA damage. Activation of P53 leads to apoptosis while inhibiting autophagy. Additionally, apoptosis can activate or inhibit autophagy based on the cell status. The mitochondrial outer membrane potential is disrupted upon activation of the intrinsic apoptosis pathway, leading to MPT. In this situation, the number of affected mitochondria determines the cell fate. If only a few mitochondria are affected, autophagy activity can eliminate them, leading to cell survival. However, when there are more mitochondria affected, apoptotic death will be the cellular fate. In certain situations, when the majority of mitochondria are affected by MPT, the cell undergoes necrosis. In addition, caspases are major proteins in apoptotic pathways whose enzymatic activity can activate the autophagy pathway by cleaving the precursor of ATG proteins or suppress autophagy by cleaving ATG proteins. Autophagy, in turn, could activate or suppress apoptosis. For instance, phosphatidylserine exposure following apoptosis could be a save-me or eat-me signal which activates autophagy. The stress level could tip the balance between life and death through autophagy activity. Autophagy can save cells by cleaning malfunctioning proteins, organelles, and so forth, or, upon prolonged exposure to stress, it can activate cell death. DRAM-1: DNA damage-regulated autophagy modulator 1; MOMP: mitochondrial outer membrane permeabilization; MPT: mitochondrial permeability transition; SMAC: second mitochondria-derived activators of caspases; FADD: Fas-associated death domain protein; PS: phosphatidylserine. The illustration is created with BioRender.com.

Automatic matches of the figure's words to Homo sapiens gene names (unchecked): FADD, MTOR, BID, MCL1, ATM, ATR, BAX, XIAP, DRAM1, APAF1
